Reaction: reduced flavodoxin:dinitrogen oxidoreductase (ATP-hydrolysing)
KEGG reaction R05186

Equation:
16 ATP + Nitrogen + 4 Reduced flavodoxin + 16 H2O <=> 16 Orthophosphate + 16 ADP + 4 Oxidized flavodoxin + 2 Ammonia + Hydrogen

Compounds:
  H2O (C00001, H2O)
  ATP (C00002, C10H16N5O13P3)
  ADP (C00008, C10H15N5O10P2)
  Orthophosphate (C00009, H3PO4)
  Ammonia (C00014, NH3)
  Hydrogen (C00282, H2)
  Nitrogen (C00697, N2)
  Reduced flavodoxin (C02745)
  Oxidized flavodoxin (C02869)

Substrate-product pairs:
  ATP / ADP (RC00002)
  Ammonia / Nitrogen (RC02891)

Pathways:
  Nitrogen metabolism (map00910)
  Metabolic pathways (map01100)
  Microbial metabolism in diverse environments (map01120)

Enzymes:
  nitrogenase (flavodoxin) (EC 1.19.6.1)

Comment:
  multi-step reaction (similar to R05185)

Cross-references:
  RHEA: 15648
